Tributyrin
KEGG compound C13870
Also called: Glyceryl tributyrate; Glycerol tributyrate

Properties:
  Formula: C15H26O6
  Exact mass: 302.1729
  Mol weight: 302.36

Classification:
  Lipids > GL  Glycerolipids > GL03 Triradylglycerols > GL0301 Triacylglycerols

Cross-references:
  CAS: 60-01-5
  PubChem: 854115
  ChEBI: 35020
  PDB-CCD: NTK[PDBj]
  J-GLOBAL: J4.798H
